Ortholog: phosphomannomutase
KEGG ortholog K01840
Symbol: manB
EC: 5.4.2.8

Reactions catalysed
- D-Mannose 6-phosphate <=> D-Mannose 1-phosphate (R01818)

Pathways
- Fructose and mannose metabolism (map00051)
- Amino sugar and nucleotide sugar metabolism (map00520)
- Metabolic pathways (map01100)
- Biosynthesis of secondary metabolites (map01110)
- Biosynthesis of nucleotide sugars (map01250)

Modules
- GDP-Man biosynthesis, Fru-6P => GDP-Man (M01000)
- GDP-D-Rha4N biosynthesis, Fru-6P => GDP-D-Rha4N (M01006)
- GDP-Man biosynthesis, Man => GDP-Man (M01015)

Functional classification
- Enzymes > 5. Isomerases > 5.4  Intramolecular transferases > 5.4.2  Phosphotransferases (phosphomutases) > 5.4.2.8  phosphomannomutase

Genes in model organisms
- Homo sapiens (human): PMM1, PMM2
- Escherichia coli K-12 MG1655: cpsG
- Mycobacterium tuberculosis H37Rv: pmmA, pmmB

Cross-references
- COG: COG1109
- GO: 0004615

References
- Stevenson G et al. Organization of the Escherichia coli K-12 gene cluster responsible for production of the extracellular polysaccharide colanic acid. J Bacteriol 178:4885-93 (1996) PMID:8759852
